Pathway figure: Schematic of liver glycogen 2H- and 13C-enrichment in seabass following administration of a glucose load enriched with [U-13C6]glucose ([U-13C6]Glc) while the fish are also in the presence of 2H-enriched tank water
Paper: Disposition of a Glucose Load into Hepatic Glycogen by Direct and Indirect Pathways in Juvenile Seabass and Seabream. João Rito, et al. Sci Rep. 2018;8:464. PMC5765127, F1

Caption: Schematic of liver glycogen 2H- and 13C-enrichment in seabass following administration of a glucose load enriched with [U-13C6]glucose ([U-13C6]Glc) while the fish are also in the presence of 2H-enriched tank water. The red circles represent glycogen 13C-isotopomers derived from direct pathway metabolism of [U-13C6]glucose and the pink circles indicate triose and glycogen isotopomers formed via indirect pathway metabolism of [U-13C6]glucose. The blue shading represents positional glycogen enrichment from 2H2O. This includes glycogen synthesized from alanine and other endogenous amino acids that are converted to glycogen via Krebs cycle anaplerosis and gluconeogenesis (Endo-Krebs cycle) as well as glycerol released by lipolysis (Endo-Glycerol). Pre-existing glycogen may also become enriched in position 2 from 2H2O via futile cycling of glycogen and glucose-6-phosphate (indicated by grey dashed arrow).
